EC 3.4.21.62: Subtilisin (BRENDA) (part 3 of 11)
Reaction: Hydrolysis of proteins with broad specificity for peptide bonds, and a preference for a large uncharged residue in P1. Hydrolyses peptide amides
Activators (+) in Bacillus licheniformis: conjugation of enzyme with comb-shaped poly-(ethylen glycol) and solubilization in ionic liquids without adding water. Enzyme exhibits higher transesterification activity in solution of [Eminm][Tf2N] than in toluene. No enzymic activity in DMSO, THF, or acetonitrile [Nakashima 2005]; lyophilized enzyme, sharp increase in enzyme activity in correlation with an increasing amount of fumed silica added to enzyme before freeze-drying. When freezing at -20°C instead of liquid nitrogen, even better activation is observed [Wuerges 2005]; three phase partitioning reveals 13fold increase in the initial transesterfication rate [Shah 2007]; n-Propanol (subtilisin precipitated and rinsed with propanol yields higher transesterfication activity. About 10000times increase in initial rates in 1-butyl-3-methylimidazolium hexafluorophosphate over what is obtained with pH tuned lyophilized powders) [Shah 2007]; poly(ethyleneglycol) (presence of poly(ethyleneglycol) combined with trehalose during lyphilization does help in obtaining a more active enzyme preparation for catalysis in ionic liquids) [Shah 2007]; improvement in the enzymatic activity for the poly(ethylene)-glycol-modified enzyme in the organic solvent that depends on the level of poly(ethylene)-glycolylation. PEGSBc conjugates with 1.1, 1.9, and 3.2 average mol of poly(ethylene)-glycol per mol of protein reveal a 30fold, 57fold, and 99fold increase in enzymatic activity as a result of poly(ethylene)-glycolylation [Castillo 2008]; OSP400 in the presence of 10 mM calcium the half-life of the enzyme at 60°C increases by 6.06fold. Among modifiers used OSP400 is most effective in stabilizing the enzyme. Thermally induced unfolding is delayed [Srimathi 2006]; OSP70 in the presence of 10 mM calcium the half-life of the enzyme at 60°C increases by 5.20fold. Thermally induced unfolding is delayed [Srimathi 2006]; polyglutaraldehyde in the presence of 10 mM calcium the half-life of the enzyme at 60°C increases by 2.92fold. Thermally induced unfolding is delayed [Srimathi 2006]; methyl-beta-cyclodextrin (activates and enhances the enantioselectivity of subtilisin C. mainly by prevention of structural perturbation during the initial lyophilization process. Minor contributions to increased activity likely stem from other factors, such as, reduction of possible mass transport limitations and changes in enzyme dynamics. Enhanced activity and enantioselectivity is not caused by formation of cyclodextrinsubstrate or -product complexes) [Fasoli 2006]
Activators (+) in Bacillus licheniformis: no activity of poly(ethylene glycol)-modified subtilisin in methyl tert-butyl ether, tetrahydrofuran, dimethylsulfoxide, and acetonitrile [Nakashima 2006]; poly(ethylene glycol) (poly(ethylene glycol)-modified subtilisin suspended in ionic liquids exhibits excellent catalytic performance while the native enzyme shows no activity) [Nakashima 2006]; Toluene (poly(ethylene glycol)-modified subtilisin) [Nakashima 2006]; [C2OC1mim][Tf2N] (poly(ethylene glycol)-modified subtilisin) [Nakashima 2006]; [C2OHmim][Tf2N] (poly(ethylene glycol)-modified subtilisin) [Nakashima 2006]; [Emim][Tf2N] (poly(ethylene glycol)-modified subtilisin shows good stability in [Emim][Tf2N], and maintains 80% of its initial activity after 60 h. Preferred medium for enzymatic reaction. Enzyme activity is much higher than in conventional organic solvents. Excellent activity is associated with unique properties such as hydrophobicity and high polarity) [Nakashima 2006]; dynamics are also affected by the method of preparation of the enzyme: decreased flexibility is observed when the enzyme is chemically modified with poly ethylene glycol or colyophilized with crown ethers [Fasoli 2009]; choline (increases the enzyme activity) [Cianci 2010]
Inhibitors (-) in Bacillus licheniformis: Inhibitor of Amaranthus caudatus seeds (subtilisin Novo (BPN') from Bacillus amyloliquefaciens, subtilisin Carlsberg from Bacillus licheniformis) [Hejgaard 1994]; human LEKTI (noncompetitive inhibition) [Mitsudo 2003]; N-benzyloxycarbonyl-Ala-Pro-Phe-chloromethyl ketone (synthetic inhibitor) [Eschenburg 1998]; 4-(2-aminoethyl)benzenesulfonyl fluoride [Hirata 2005]; Aprotinin [Hirata 2005]; 1,4-dioxane (104fold decrease in the enzymes catalytic activity for the hydrolysis reaction of vinyl butyrate with D2O and a 50% decrease in enzyme structural dynamics. Attaching increasing amounts of PEG to the enzyme reverses some of the activity loss. Poly(ethylene)-glycolylation increases protein structural dynamics in 1,4-dioxane) [Castillo 2008]; 1,4-dioxane (reduces the enzyme activity. Structural changes, flexibility, hydration, and changes of the enzyme ionization state are not responsible for the low storage stability. Possible depletion or rearrangement of water molecules around the active site, or small structural perturbations around the active site or movements of counter ions) [Castillo 2006]; Sodium dodecyl sulfate (activity of the enzyme is retarded by 2.3 and 244times in 1 mM and 40 mM sodium dodecyl sulfate respectively compared to that in buffer solution. No evidence of sandwich-like subtilisinsodium dodecyl sulfate complex formation, thus the enzyme does not encroach into the hydrophobic surfactant core of sodium dodecyl sulfate micelle to form an elongated structure. Retains its structural integrity in sodium dodecyl sulfate solution. Micellar crowding in the vicinity of the enzyme) [Shaw 2007]; 2,2'-[[(1-[[(benzyloxy)carbonyl]amino]-2-phenylethyl)phosphoryl]bis(oxybenzene-4,1-diyl)]diacetic acid [Pietrusewicz 2009]; 2,2'-[[(1-[[(benzyloxy)carbonyl]amino]-3-methylbutyl)phosphoryl]bis(oxybenzene-4,1-diyl)]diacetic acid [Pietrusewicz 2009]; 2,2'-[[(1-[[1-(tert-butoxycarbonyl)-L-prolyl]amino]-3-methylbutyl)phosphoryl]bis(oxybenzene-3,1-diyl)]diacetic acid [Pietrusewicz 2009]; bis(2,3,5-trimethylphenyl) (1-[[(benzyloxy)carbonyl]amino]-3-methylbutyl)phosphonate [Pietrusewicz 2009]; bis(2,3-dimethylphenyl) (1-[[(benzyloxy)carbonyl]amino]-2-phenylethyl)phosphonate [Pietrusewicz 2009]; bis(2,3-dimethylphenyl) (1-[[(benzyloxy)carbonyl]amino]-3-methylbutyl)phosphonate [Pietrusewicz 2009]; bis(2,5-dimethylphenyl) (1-[[(benzyloxy)carbonyl]amino]-3-methylbutyl)phosphonate [Pietrusewicz 2009]; bis(2-methylphenyl) (1-[[(benzyloxy)carbonyl]amino]-2-phenylethyl)phosphonate [Pietrusewicz 2009]
Inhibitors (-) in Bacillus licheniformis: bis(2-methylphenyl) (1-[[(benzyloxy)carbonyl]amino]-3-methylbutyl)phosphonate [Pietrusewicz 2009]; bis(3,4,5-trimethylphenyl) (1-[[(benzyloxy)carbonyl]amino]-2-phenylethyl)phosphonate [Pietrusewicz 2009]; bis(3,4,5-trimethylphenyl) (1-[[(benzyloxy)carbonyl]amino]-3-methylbutyl)phosphonate [Pietrusewicz 2009]; bis(3,4-dimethylphenyl) (1-[[(benzyloxy)carbonyl]amino]-2-phenylethyl)phosphonate [Pietrusewicz 2009]; bis(3,4-dimethylphenyl) (1-[[(benzyloxy)carbonyl]amino]-3-methylbutyl)phosphonate [Pietrusewicz 2009]; bis(3-chlorophenyl) (1-[[(benzyloxy)carbonyl]amino]-2-phenylethyl)phosphonate [Pietrusewicz 2009]; bis(3-chlorophenyl) (1-[[(benzyloxy)carbonyl]amino]-3-methylbutyl)phosphonate [Pietrusewicz 2009]; bis(3-methoxyphenyl) (1-[[(benzyloxy)carbonyl]amino]-3-methylbutyl)phosphonate [Pietrusewicz 2009]; bis(4-chlorophenyl) (1-[[(benzyloxy)carbonyl]amino]-2-phenylethyl)phosphonate [Pietrusewicz 2009]; bis(4-chlorophenyl) (1-[[(benzyloxy)carbonyl]amino]-3-methylbutyl)phosphonate [Pietrusewicz 2009]; bis(4-ethylphenyl) (1-[[(benzyloxy)carbonyl]amino]-2-phenylethyl)phosphonate [Pietrusewicz 2009]; bis(4-ethylphenyl) (1-[[(benzyloxy)carbonyl]amino]-3-methylbutyl)phosphonate [Pietrusewicz 2009]; bis(4-methoxyphenyl) (1-[[(benzyloxy)carbonyl]amino]-2-phenylethyl)phosphonate [Pietrusewicz 2009]; bis(4-methylphenyl) (1-[[(benzyloxy)carbonyl]amino]-3-methylbutyl)phosphonate [Pietrusewicz 2009]; bis(4-tert-butylphenyl) (1-[[(benzyloxy)carbonyl]amino]-2-phenylethyl)phosphonate [Pietrusewicz 2009]; bis(4-tert-butylphenyl) (1-[[(benzyloxy)carbonyl]amino]-3-methylbutyl)phosphonate [Pietrusewicz 2009]; bis[4-(methylsulfonyl)phenyl] (1-[[(benzyloxy)carbonyl]amino]-2-phenylethyl)phosphonate [Pietrusewicz 2009]; bis[4-(propan-2-yl)phenyl] (1-[[(benzyloxy)carbonyl]amino]-2-phenylethyl)phosphonate [Pietrusewicz 2009]; bis[4-(propan-2-yl)phenyl] (1-[[(benzyloxy)carbonyl]amino]-3-methylbutyl)phosphonate [Pietrusewicz 2009]; bis[4-(sulfanylmethyl)phenyl] (1-[[(benzyloxy)carbonyl]amino]-2-phenylethyl)phosphonate [Pietrusewicz 2009]; bis[4-(sulfanylmethyl)phenyl] (1-[[(benzyloxy)carbonyl]amino]-3-methylbutyl)phosphonate [Pietrusewicz 2009]; diphenyl (1-[[(benzyloxy)carbonyl]amino]-2-phenylethyl)phosphonate [Pietrusewicz 2009]; diphenyl (1-[[(benzyloxy)carbonyl]amino]-3-methylbutyl)phosphonate [Pietrusewicz 2009]; N-(tert-butoxycarbonyl)-L-valyl-N-(1-[bis[4-(sulfanylmethyl)phenoxy]phosphoryl]-2-phenylethyl)-L-prolinamide [Pietrusewicz 2009]; N-(tert-butoxycarbonyl)-L-valyl-N-[1-(diphenoxyphosphoryl)-2-phenylethyl]-L-prolinamide [Pietrusewicz 2009]
Inhibitors (-) in Bacillus licheniformis: N-(tert-butoxycarbonyl)-L-valyl-N-[1-[bis(3,4,5-trimethylphenoxy)phosphoryl]-3-methylbutyl]-L-prolinamide [Pietrusewicz 2009]; N-(tert-butoxycarbonyl)-L-valyl-N-[1-[bis(4-methoxyphenoxy)phosphoryl]-3-methylbutyl]-L-prolinamide [Pietrusewicz 2009]; N-(tert-butoxycarbonyl)-L-valyl-N-[1-[bis(4-tert-butylphenoxy)phosphoryl]-3-methylbutyl]-L-prolinamide [Pietrusewicz 2009]; Suc-Val-Pro-PheP(OPh)2 [Pietrusewicz 2009]; tert-butyl (2S)-2-([1-[bis(2-methylphenoxy)phosphoryl]-3-methylbutyl]carbamoyl)pyrrolidine-1-carboxylate [Pietrusewicz 2009]; tert-butyl (2S)-2-([1-[bis(3,4,5-trimethylphenoxy)phosphoryl]-3-methylbutyl]carbamoyl)pyrrolidine-1-carboxylate [Pietrusewicz 2009]; tert-butyl (2S)-2-([1-[bis(3,4-dimethylphenoxy)phosphoryl]-3-methylbutyl]carbamoyl)pyrrolidine-1-carboxylate [Pietrusewicz 2009]; tert-butyl (2S)-2-([1-[bis(4-methoxyphenoxy)phosphoryl]-3-methylbutyl]carbamoyl)pyrrolidine-1-carboxylate [Pietrusewicz 2009]; tert-butyl (2S)-2-([1-[bis(4-methylphenoxy)phosphoryl]-3-methylbutyl]carbamoyl)pyrrolidine-1-carboxylate [Pietrusewicz 2009]; tert-butyl (2S)-2-[(1-[bis[4-(sulfanylmethyl)phenoxy]phosphoryl]-2-phenylethyl)carbamoyl]pyrrolidine-1-carboxylate [Pietrusewicz 2009]; tert-butyl (2S)-2-[[1-(diphenoxyphosphoryl)-2-phenylethyl]carbamoyl]pyrrolidine-1-carboxylate [Pietrusewicz 2009]; (dimethylamino)-1-naphthalenesulfonyl fluoride (100% inhibition of enzyme activity with N-trans cinnamoyl imidazole as substrate, during prolonged exposure to organic solvents the active-site fluorescent label inhibitor adopts a different binding conformation) [Bansal 2010]; molecular dynamics simulations, residue displacement correlations, and inhibitor design based on the enzyme inhibitor comlpex of TI-II and subtilisin, overview [Abdizadeh 2015]; tomato inhibitor-II (TI-II, enzyme binding structure, the interdomain interface in TI-II consists of a small cluster of highly conserved hydrophobic residues Ile14, Pro16, Tyr98, Phe100 and Phe106 from domain I and Tyr34, Pro54 and Lys55 from domain II. Although this interface is quite small (buried surface area of 487A), it forms a stable packing arrangement between the two domains. Each reactive site loop in TI-II interacts with a separate molecule of subtilisin in the canonical manner observed in other proteinaseinhibitor complexes. The domains of TI-II appear to bind the proteinase independently of each other) [Abdizadeh 2015]
Ki in Bacillus licheniformis: 0.000049 mM for human LEKTI (pH 7.4, 25°C) [Mitsudo 2003]; 0.00006 mM for N-(tert-butoxycarbonyl)-L-valyl-N-[1-[bis(4-methoxyphenoxy)phosphoryl]-3-methylbutyl]-L-prolinamide (in 50 mM Tris, 1M NaCl, pH 7.5 containing 0.01% Triton X-100) [Pietrusewicz 2009]; 0.000076 mM for bis[4-(methylsulfonyl)phenyl] (1-[[(benzyloxy)carbonyl]amino]-2-phenylethyl)phosphonate (in 50 mM Tris, 1M NaCl, pH 7.5 containing 0.01% Triton X-100) [Pietrusewicz 2009]; 0.000093 mM for N-(tert-butoxycarbonyl)-L-valyl-N-(1-[bis[4-(sulfanylmethyl)phenoxy]phosphoryl]-2-phenylethyl)-L-prolinamide (in 50 mM Tris, 1M NaCl, pH 7.5 containing 0.01% Triton X-100) [Pietrusewicz 2009]; 0.00023 mM for N-(tert-butoxycarbonyl)-L-valyl-N-[1-(diphenoxyphosphoryl)-2-phenylethyl]-L-prolinamide (in 50 mM Tris, 1M NaCl, pH 7.5 containing 0.01% Triton X-100) [Pietrusewicz 2009]; 0.00135 mM for 2,2'-[[(1-[[1-(tert-butoxycarbonyl)-L-prolyl]amino]-3-methylbutyl)phosphoryl]bis(oxybenzene-3,1-diyl)]diacetic acid (in 50 mM Tris, 1M NaCl, pH 7.5 containing 0.01% Triton X-100) [Pietrusewicz 2009]; 0.00206 mM for Suc-Val-Pro-PheP(OPh)2 (in 50 mM Tris, 1M NaCl, pH 7.5 containing 0.01% Triton X-100) [Pietrusewicz 2009]; 0.00213 mM for bis[4-(sulfanylmethyl)phenyl] (1-[[(benzyloxy)carbonyl]amino]-2-phenylethyl)phosphonate (in 50 mM Tris, 1M NaCl, pH 7.5 containing 0.01% Triton X-100) [Pietrusewicz 2009]; 0.00228 mM for tert-butyl (2S)-2-([1-[bis(4-methylphenoxy)phosphoryl]-3-methylbutyl]carbamoyl)pyrrolidine-1-carboxylate (in 50 mM Tris, 1M NaCl, pH 7.5 containing 0.01% Triton X-100) [Pietrusewicz 2009]; 0.00274 mM for 2,2'-[[(1-[[(benzyloxy)carbonyl]amino]-2-phenylethyl)phosphoryl]bis(oxybenzene-4,1-diyl)]diacetic acid (in 50 mM Tris, 1M NaCl, pH 7.5 containing 0.01% Triton X-100) [Pietrusewicz 2009]; 0.0053 mM for tert-butyl (2S)-2-[(1-[bis[4-(sulfanylmethyl)phenoxy]phosphoryl]-2-phenylethyl)carbamoyl]pyrrolidine-1-carboxylate (in 50 mM Tris, 1M NaCl, pH 7.5 containing 0.01% Triton X-100) [Pietrusewicz 2009]; 0.00637 mM for diphenyl (1-[[(benzyloxy)carbonyl]amino]-2-phenylethyl)phosphonate (in 50 mM Tris, 1M NaCl, pH 7.5 containing 0.01% Triton X-100) [Pietrusewicz 2009]; 0.00705 mM for tert-butyl (2S)-2-([1-[bis(4-methoxyphenoxy)phosphoryl]-3-methylbutyl]carbamoyl)pyrrolidine-1-carboxylate (in 50 mM Tris, 1M NaCl, pH 7.5 containing 0.01% Triton X-100) [Pietrusewicz 2009]; 0.00792 mM for bis(4-tert-butylphenyl) (1-[[(benzyloxy)carbonyl]amino]-3-methylbutyl)phosphonate (in 50 mM Tris, 1M NaCl, pH 7.5 containing 0.01% Triton X-100) [Pietrusewicz 2009]
Ki in Bacillus licheniformis: 0.0121 mM for tert-butyl (2S)-2-[[1-(diphenoxyphosphoryl)-2-phenylethyl]carbamoyl]pyrrolidine-1-carboxylate (in 50 mM Tris, 1M NaCl, pH 7.5 containing 0.01% Triton X-100) [Pietrusewicz 2009]; 0.02 mM for bis(2-methylphenyl) (1-[[(benzyloxy)carbonyl]amino]-2-phenylethyl)phosphonate (in 50 mM Tris, 1M NaCl, pH 7.5 containing 0.01% Triton X-100) [Pietrusewicz 2009]; 0.02 mM for bis(4-methoxyphenyl) (1-[[(benzyloxy)carbonyl]amino]-2-phenylethyl)phosphonate (in 50 mM Tris, 1M NaCl, pH 7.5 containing 0.01% Triton X-100) [Pietrusewicz 2009]; 0.02 mM for bis[4-(propan-2-yl)phenyl] (1-[[(benzyloxy)carbonyl]amino]-2-phenylethyl)phosphonate (in 50 mM Tris, 1M NaCl, pH 7.5 containing 0.01% Triton X-100) [Pietrusewicz 2009]; 0.02 mM for bis(4-chlorophenyl) (1-[[(benzyloxy)carbonyl]amino]-2-phenylethyl)phosphonate (in 50 mM Tris, 1M NaCl, pH 7.5 containing 0.01% Triton X-100) [Pietrusewicz 2009]; 0.02 mM for bis(2,3-dimethylphenyl) (1-[[(benzyloxy)carbonyl]amino]-2-phenylethyl)phosphonate (in 50 mM Tris, 1M NaCl, pH 7.5 containing 0.01% Triton X-100) [Pietrusewicz 2009]; 0.02 mM for bis(4-tert-butylphenyl) (1-[[(benzyloxy)carbonyl]amino]-2-phenylethyl)phosphonate (in 50 mM Tris, 1M NaCl, pH 7.5 containing 0.01% Triton X-100) [Pietrusewicz 2009]; 0.02 mM for bis(3,4-dimethylphenyl) (1-[[(benzyloxy)carbonyl]amino]-2-phenylethyl)phosphonate (in 50 mM Tris, 1M NaCl, pH 7.5 containing 0.01% Triton X-100) [Pietrusewicz 2009]; 0.02 mM for bis(3-chlorophenyl) (1-[[(benzyloxy)carbonyl]amino]-2-phenylethyl)phosphonate (in 50 mM Tris, 1M NaCl, pH 7.5 containing 0.01% Triton X-100) [Pietrusewicz 2009]; 0.02 mM for bis(3,4,5-trimethylphenyl) (1-[[(benzyloxy)carbonyl]amino]-2-phenylethyl)phosphonate (in 50 mM Tris, 1M NaCl, pH 7.5 containing 0.01% Triton X-100) [Pietrusewicz 2009]; 0.02 mM for tert-butyl (2S)-2-([1-[bis(3,4,5-trimethylphenoxy)phosphoryl]-3-methylbutyl]carbamoyl)pyrrolidine-1-carboxylate (in 50 mM Tris, 1M NaCl, pH 7.5 containing 0.01% Triton X-100) [Pietrusewicz 2009]; 0.02 mM for tert-butyl (2S)-2-([1-[bis(2-methylphenoxy)phosphoryl]-3-methylbutyl]carbamoyl)pyrrolidine-1-carboxylate (in 50 mM Tris, 1M NaCl, pH 7.5 containing 0.01% Triton X-100) [Pietrusewicz 2009]; 0.02 mM for N-(tert-butoxycarbonyl)-L-valyl-N-[1-[bis(3,4,5-trimethylphenoxy)phosphoryl]-3-methylbutyl]-L-prolinamide (in 50 mM Tris, 1M NaCl, pH 7.5 containing 0.01% Triton X-100) [Pietrusewicz 2009]; 0.02 mM for N-(tert-butoxycarbonyl)-L-valyl-N-[1-[bis(4-tert-butylphenoxy)phosphoryl]-3-methylbutyl]-L-prolinamide (in 50 mM Tris, 1M NaCl, pH 7.5 containing 0.01% Triton X-100) [Pietrusewicz 2009]
Ki in Bacillus licheniformis: 0.02 mM for bis(2,3,5-trimethylphenyl) (1-[[(benzyloxy)carbonyl]amino]-3-methylbutyl)phosphonate (in 50 mM Tris, 1M NaCl, pH 7.5 containing 0.01% Triton X-100) [Pietrusewicz 2009]; 0.02 mM for bis(3,4,5-trimethylphenyl) (1-[[(benzyloxy)carbonyl]amino]-3-methylbutyl)phosphonate (in 50 mM Tris, 1M NaCl, pH 7.5 containing 0.01% Triton X-100) [Pietrusewicz 2009]; 0.02 mM for bis[4-(propan-2-yl)phenyl] (1-[[(benzyloxy)carbonyl]amino]-3-methylbutyl)phosphonate (in 50 mM Tris, 1M NaCl, pH 7.5 containing 0.01% Triton X-100) [Pietrusewicz 2009]; 0.02 mM for bis(3,4-dimethylphenyl) (1-[[(benzyloxy)carbonyl]amino]-3-methylbutyl)phosphonate (in 50 mM Tris, 1M NaCl, pH 7.5 containing 0.01% Triton X-100) [Pietrusewicz 2009]; 0.02 mM for bis(4-methylphenyl) (1-[[(benzyloxy)carbonyl]amino]-3-methylbutyl)phosphonate (in 50 mM Tris, 1M NaCl, pH 7.5 containing 0.01% Triton X-100) [Pietrusewicz 2009]; 0.02 mM for bis(2,3-dimethylphenyl) (1-[[(benzyloxy)carbonyl]amino]-3-methylbutyl)phosphonate (in 50 mM Tris, 1M NaCl, pH 7.5 containing 0.01% Triton X-100) [Pietrusewicz 2009]; 0.02 mM for bis(2-methylphenyl) (1-[[(benzyloxy)carbonyl]amino]-3-methylbutyl)phosphonate (in 50 mM Tris, 1M NaCl, pH 7.5 containing 0.01% Triton X-100) [Pietrusewicz 2009]; 0.02 mM for bis(4-ethylphenyl) (1-[[(benzyloxy)carbonyl]amino]-3-methylbutyl)phosphonate (in 50 mM Tris, 1M NaCl, pH 7.5 containing 0.01% Triton X-100) [Pietrusewicz 2009]; 0.02 mM for bis(4-chlorophenyl) (1-[[(benzyloxy)carbonyl]amino]-3-methylbutyl)phosphonate (in 50 mM Tris, 1M NaCl, pH 7.5 containing 0.01% Triton X-100) [Pietrusewicz 2009]; 0.02 mM for bis(3-chlorophenyl) (1-[[(benzyloxy)carbonyl]amino]-3-methylbutyl)phosphonate (in 50 mM Tris, 1M NaCl, pH 7.5 containing 0.01% Triton X-100) [Pietrusewicz 2009]; 0.02 mM for diphenyl (1-[[(benzyloxy)carbonyl]amino]-3-methylbutyl)phosphonate (in 50 mM Tris, 1M NaCl, pH 7.5 containing 0.01% Triton X-100) [Pietrusewicz 2009]; 0.02 mM for bis[4-(sulfanylmethyl)phenyl] (1-[[(benzyloxy)carbonyl]amino]-3-methylbutyl)phosphonate (in 50 mM Tris, 1M NaCl, pH 7.5 containing 0.01% Triton X-100) [Pietrusewicz 2009]; 0.02 mM for bis(2,5-dimethylphenyl) (1-[[(benzyloxy)carbonyl]amino]-3-methylbutyl)phosphonate (in 50 mM Tris, 1M NaCl, pH 7.5 containing 0.01% Triton X-100) [Pietrusewicz 2009]; 0.02 mM for 2,2'-[[(1-[[(benzyloxy)carbonyl]amino]-3-methylbutyl)phosphoryl]bis(oxybenzene-4,1-diyl)]diacetic acid (in 50 mM Tris, 1M NaCl, pH 7.5 containing 0.01% Triton X-100) [Pietrusewicz 2009]
Ki in Bacillus licheniformis: 0.02 mM for bis(3-methoxyphenyl) (1-[[(benzyloxy)carbonyl]amino]-3-methylbutyl)phosphonate (in 50 mM Tris, 1M NaCl, pH 7.5 containing 0.01% Triton X-100) [Pietrusewicz 2009]; 0.02 mM for bis(4-ethylphenyl) (1-[[(benzyloxy)carbonyl]amino]-2-phenylethyl)phosphonate (in 50 mM Tris, 1M NaCl, pH 7.5 containing 0.01% Triton X-100) [Pietrusewicz 2009]; 0.036 mM for tert-butyl (2S)-2-([1-[bis(3,4-dimethylphenoxy)phosphoryl]-3-methylbutyl]carbamoyl)pyrrolidine-1-carboxylate (in 50 mM Tris, 1M NaCl, pH 7.5 containing 0.01% Triton X-100) [Pietrusewicz 2009]
KM in Bacillus licheniformis: 130 mM for sec-phenethyl alcohol (after incubation in 1,4-dioxane, co-lyophilization with methyl-beta-cyclodextrin) [Castillo 2006]; 319 mM for sec-phenethyl alcohol (after a 4-day incubation period in 1,4-dioxane, co-lyophilization with methyl-beta-cyclodextrin) [Castillo 2006]; 0.25 mM for Glp-Ala-Ala-Leu-p-nitroanilide (in 2% DMF) [Anikina 2006]; 0.25 mM for Z-Ala-Ala-Leu-p-nitroanilide (in 20% DMSO) [Anikina 2006]; 4 mM for Z-Ala-Ala-Leu-p-nitroanilide (in 20% DMF) [Anikina 2006]; 0.227 mM for N-succinyl-Ala-Ala-Pro-Phe-4-nitroanilide (pH 8.0, 25°C, recombinant mutant N212G) [Fuchita 2012]; 0.233 mM for N-succinyl-Ala-Ala-Pro-Phe-4-nitroanilide (pH 8.0, 25°C, recombinant wild-type enzyme) [Fuchita 2012]; 0.278 mM for N-succinyl-Ala-Ala-Pro-Phe-4-nitroanilide (pH 8.0, 25°C, recombinant mutant P210G) [Fuchita 2012]; 0.279 mM for N-succinyl-Ala-Ala-Pro-Phe-4-nitroanilide (pH 8.0, 25°C, recombinant wmutant T211G) [Fuchita 2012]; 0.29 mM for N-succinyl-Ala-Ala-Pro-Phe-4-nitroanilide (pH 8.0, 25°C, recombinant mutant P210G/T211G) [Fuchita 2012]; 0.301 mM for N-succinyl-Ala-Ala-Pro-Phe-4-nitroanilide (pH 8.0, 25°C, recombinant mutant P210G/T211G/N212G) [Fuchita 2012]; 0.325 mM for N-succinyl-Ala-Ala-Pro-Phe-4-nitroanilide (pH 8.0, 25°C, recombinant mutant P210A) [Fuchita 2012]; kinetic analysis of the perhydrolytic wild-type and mutant enzyme activities, overview [Despotovic 2013]; 0.15 mM for N-succinyl-Ala-Ala-Pro-Phe-4-nitroanilide (recombinant mutant T58A/L216W, pH 7.5, 30°C) [Despotovic 2013]; 0.2 mM for N-succinyl-Ala-Ala-Pro-Phe-4-nitroanilide (recombinant mutant T58A/G165Y/L216W, pH 7.5, 30°C) [Despotovic 2013]; 0.42 mM for N-succinyl-Ala-Ala-Pro-Phe-4-nitroanilide (recombinant mutant T58A/G165L/L216W, pH 7.5, 30°C) [Despotovic 2013]; 0.54 mM for N-succinyl-Ala-Ala-Pro-Phe-4-nitroanilide (recombinant mutant T58A/G165I/L216W, pH 7.5, 30°C) [Despotovic 2013]; 0.59 mM for N-succinyl-Ala-Ala-Pro-Phe-4-nitroanilide (recombinant wild-type enzyme, pH 7.5, 30°C) [Despotovic 2013]
kcat in Bacillus licheniformis: 69 s-1 for Glp-Ala-Ala-Leu-p-nitroanilide (in 2% DMF) [Anikina 2006]; 77 s-1 for Z-Ala-Ala-Leu-p-nitroanilide (in 20% DMSO) [Anikina 2006]; 104 s-1 for Z-Ala-Ala-Leu-p-nitroanilide (in 20% DMF) [Anikina 2006]; 419 s-1 for N-succinyl-Ala-Ala-Pro-Phe-4-nitroanilide (pH 8.0, 25°C, recombinant wild-type enzyme) [Fuchita 2012]; 462 s-1 for N-succinyl-Ala-Ala-Pro-Phe-4-nitroanilide (pH 8.0, 25°C, recombinant wmutant T211G) [Fuchita 2012]; 475 s-1 for N-succinyl-Ala-Ala-Pro-Phe-4-nitroanilide (pH 8.0, 25°C, recombinant mutant N212G) [Fuchita 2012]; 638 s-1 for N-succinyl-Ala-Ala-Pro-Phe-4-nitroanilide (pH 8.0, 25°C, recombinant mutant P210G) [Fuchita 2012]; 697 s-1 for N-succinyl-Ala-Ala-Pro-Phe-4-nitroanilide (pH 8.0, 25°C, recombinant mutant P210G/T211G) [Fuchita 2012]; 715 s-1 for N-succinyl-Ala-Ala-Pro-Phe-4-nitroanilide (pH 8.0, 25°C, recombinant mutant P210A) [Fuchita 2012]; 759 s-1 for N-succinyl-Ala-Ala-Pro-Phe-4-nitroanilide (pH 8.0, 25°C, recombinant mutant P210G/T211G/N212G) [Fuchita 2012]; 1.7 s-1 for N-succinyl-Ala-Ala-Pro-Phe-4-nitroanilide (recombinant mutant T58A/G165I/L216W, pH 7.5, 30°C) [Despotovic 2013]; 15.1 s-1 for N-succinyl-Ala-Ala-Pro-Phe-4-nitroanilide (recombinant mutant T58A/G165L/L216W, pH 7.5, 30°C) [Despotovic 2013]; 22.8 s-1 for N-succinyl-Ala-Ala-Pro-Phe-4-nitroanilide (recombinant mutant T58A/G165Y/L216W, pH 7.5, 30°C) [Despotovic 2013]; 33.1 s-1 for N-succinyl-Ala-Ala-Pro-Phe-4-nitroanilide (recombinant mutant T58A/L216W, pH 7.5, 30°C) [Despotovic 2013]; 172.6 s-1 for N-succinyl-Ala-Ala-Pro-Phe-4-nitroanilide (recombinant wild-type enzyme, pH 7.5, 30°C) [Despotovic 2013]
kcat/KM in Bacillus licheniformis: 3.1 mM-1 s-1 for N-succinyl-Ala-Ala-Pro-Phe-4-nitroanilide (recombinant mutant T58A/G165I/L216W, pH 7.5, 30°C) [Despotovic 2013]; 36 mM-1 s-1 for N-succinyl-Ala-Ala-Pro-Phe-4-nitroanilide (recombinant mutant T58A/G165L/L216W, pH 7.5, 30°C) [Despotovic 2013]; 114 mM-1 s-1 for N-succinyl-Ala-Ala-Pro-Phe-4-nitroanilide (recombinant mutant T58A/G165Y/L216W, pH 7.5, 30°C) [Despotovic 2013]; 220.7 mM-1 s-1 for N-succinyl-Ala-Ala-Pro-Phe-4-nitroanilide (recombinant mutant T58A/L216W, pH 7.5, 30°C) [Despotovic 2013]; 292.5 mM-1 s-1 for N-succinyl-Ala-Ala-Pro-Phe-4-nitroanilide (recombinant wild-type enzyme, pH 7.5, 30°C) [Despotovic 2013]
Specific activity in Bacillus licheniformis: 0.02 µmol/min/mg (40°C, pH 7.5, solvent: hexane) [Falcioni 2010]; 0.23 µmol/min/mg (40°C, pH 7.5, solvent: diethanolammonium chloride) [Falcioni 2010]; 80 µmol/min/mg (40°C, pH 7.5, solvent: buffer K2HPO4/KH2PO4) [Falcioni 2010]
Function in Bacillus licheniformis: physiological function (silk fibroin hydrolysate obtained through alcalase digestion demonstrates in vitro angiotensin I converting enzyme inhibitory activity and in vivo antihypertensive activity in spontaneously hypertensive rats. Degrees of hydrolysis and angiotensin I converting enzyme inhibitory activities is related with hydrolysis period of silk fibroin hydrolysates obtained with alcalase treatments: highest angiotensin I converting enzyme inhibitory activities (72.5%) are obtained with a hydrolysis time of 105 min, whereby degree of hydrolysis is 17.1%) [Zhou 2010]; physiological function (isolation of angiotensin I-converting enzyme inhibitory peptide from hydrolysates and enzymatic digests of Spirulina platensis by alcalase. The digests by alcalase with a molecular weight range of 0-3000 show the most potent inhibitory activity of 0.23 mg/ml with a yield of 15.0% among tested hydrolysates) [Lu 2010]; physiological function (when subtilisin C. is chemically modified with polyethylene glycol and inhibited with a dansyl fluorophore, and initially dissolved in two organic solvents (acetonitrile and 1,4-dioxane), the active site environment of the enzyme is similar to that in water. Prolonged exposure to the organic medium causes this environment to resemble that of the solvent in which the enzyme is dissolved) [Bansal 2010]; physiological function (alcalase-hydrolyzed potato protein has both antioxidant and emulsifying properties) [Nieto 2009]; physiological function (Subtilisin A applied at nanomolar concentrations suppresses epileptiform spikes in rat hippocampal slices and neocortex in vivo) [Addae 2011]; the catalytic triad residues consists of Ser221, Pro210 to His64 [Fuchita 2012]; molecular modeling and docking analysis using crystal structure PDB ID 1yu6 [Despotovic 2013]; physiological function (subtilisin Carlsberg is a serine protease naturally secreted from Bacillus licheniformis) [Dorau 2018]
Localisation in Bacillus licheniformis: extracellular [Eschenburg 1998, Dorau 2018]
Source tissue in Bacillus licheniformis: commercial preparation [Falus 2016]
Variants in Bacillus licheniformis: N212G (site-directed mutagenesis, the mutant shows increased kcat compared to the wild-type enzyme) [Fuchita 2012]; P210A (site-directed mutagenesis, the mutant shows increased kcat compared to the wild-type enzyme) [Fuchita 2012]; P210G (site-directed mutagenesis, the mutant shows 1.5fold increased kcat compared to the wild-type enzyme) [Fuchita 2012]; P210G/T211G (site-directed mutagenesis, the mutant shows 1.7fold increased kcat compared to the wild-type enzyme) [Fuchita 2012]; P210G/T211G/N212G (site-directed mutagenesis, the mutant shows 1.8fold increased kcat compared to the wild-type enzyme) [Fuchita 2012]; T211G (site-directed mutagenesis, the mutant shows 1.8fold increased kcat compared to the wild-type enzyme) [Fuchita 2012]; G165X (site-directed mutagenesis, catalytic constants of subtilisin Carlsberg for perhydrolysis of methylpropionate, methylbutyrate and methylpentanoate are increased up to 3.5fold, 5.4fold and 5.5fold, respectively, while proteolysis is decreased up to 100fold for N-succinyl-Ala-Ala-Pro-Phe-pnitroanilide substrate) [Despotovic 2013]; site saturation mutagenesis of the subtilisin Carlsberg variant T58A/L216W at positionsThr33, Val67, Ser124, Gly126, Ser155, Gly165, Ala168, Trp216, Asn217, Gly218, Met221 [Despotovic 2013]; T58A/L216W (site-directed mutagenesis, the mutant catalyzes in addition to its proteolytic activity the generation of peroxycarboxylic acids from corresponding esters in the presence of hydrogen peroxide) [Despotovic 2013]; G166R (the mutant is both more stable and displays more activity compared to the wild-type enzyme) [Abdizadeh 2015]; S161C (the mutant brings increased stability to subtilisin compared to the wild-type) [Abdizadeh 2015]; the enzyme subtilisin A is immobilized by simple hydrophobic adsorption onto various surface-grafted macroporous silica gels resulting in easy-to-prepare and stable biocatalysts enabling the efficient kinetic resolution (KR) and dynamic kinetic resolution (DKR) of racemic N-tert-butyloxycarbonylphenylalanine ethyl thioester with benzylamine [Falus 2016]; G165L (site-directed mutagenesis, the mutant shows slightly increased transacylation activity compared to wild-type) [Dorau 2018]; G165L/M221C (site-directed mutagenesis, the mutant shows about 5fold increased transacylation activity compared to wild-type) [Dorau 2018]; G165L/M221F (site-directed mutagenesis, the mutant shows about 6.5fold increased transacylation activity compared to wild-type) [Dorau 2018]
Variants in Bacillus licheniformis: G165L/M221S (site-directed mutagenesis, the mutant shows slightly increased transacylation activity compared to wild-type) [Dorau 2018]; M221A (site-directed mutagenesis, the mutant shows reduced transacylation activity compared to wild-type) [Dorau 2018]; M221C (site-directed mutagenesis, the mutant shows similar transacylation activity compared to wild-type) [Dorau 2018]; M221F (site-directed mutagenesis, the mutant shows similar transacylation activity compared to wild-type) [Dorau 2018]; M221S (site-directed mutagenesis, the mutant shows unaltered transacylation activity compared to wild-type) [Dorau 2018]; M221W (site-directed mutagenesis, the mutant shows reduced transacylation activity compared to wild-type) [Dorau 2018]; immobilization of recombinant subtilisin Carlsberg. Enantioselectivities of immobilized wild-type and mutants of subtilisin Carlsberg in the transacylation of racemic 1-phenylethanol and vinyl butyrate in tetrahydrofuran [Dorau 2018]; ionic-surfactant-coated Bacillus licheniformis subtilisin (ISCBLS) is prepared by freeze-drying Bacillus licheniformis subtilisin with both ionic surfactant and dextrin. ISCBCL displays 9300fold enhanced activity relative to its native counterpart in the transesterificaion of N-acetyl phenylalanine ethyl ester with 1-propanol in hexane and 12800fold enhanced activity in the transesterification of trifluoroethyl butyrate with 1-phenylethanol in tetrahydrofuran [Kim 2017]
Subunits in Bacillus licheniformis: monomer 1 * 27000, SDS-PAGE [Srimathi 2006]
Molecular weight in Bacillus licheniformis: 27000 1 * 27000, SDS-PAGE [Srimathi 2006]

References:
[Hejgaard 1994] Hejgaard, J.; Dam, J.; Peterson, L.C.; Bjorn, S.E. Primary structure and specificity of the major serine proteinase inhibitor of amaranth (Amaranthus caudatus L.) seeds (1994), Biochim. Biophys. Acta, 1204, 68-74.
[Mitsudo 2003] Mitsudo, K.; Jayakumar, A.; Henderson, Y.; Frederick, M.J.; Kang, Y.; Wang, M.; El-Naggar, A.K.; Clayman, G.L. Inhibition of serine proteinases plasmin, trypsin, subtilisin A, cathepsin G, and elastase by LEKTI: a kinetic analysis (2003), Biochemistry, 42, 3874-3881.
[Eschenburg 1998] Eschenburg, S.; Genov, N.; Peters, K.; Fittkau, S.; Stoeva, S.; Wilson, K.S.; Betzel, C. Crystal structure of subtilisin DY, random mutant of subtilisin Carlsberg (1998), Eur. J. Biochem., 257, 309-318.
[Nakashima 2005] Nakashima, K.; Maruyama, T.; Kamiya, N.; Goto, M. Comb-shaped poly(ethylene glycol)-modified subtilisin Carlsberg is soluble and highly active in ionic liquids (2005), Chem. Commun. (Camb.), 2005, 4297-4299.
[Hirata 2005] Hirata, J.; Chung, L.P.; Ariese, F.; Irth, H.; Gooijer, C. Coupling of size-exclusion chromatography to a continuous assay for subtilisin using a fluorescence resonance energy transfer peptide substrate: testing of two standard inhibitors (2005), J. Chromatogr. A, 1081, 140-144.
[Wuerges 2005] Wuerges, K.; Pfromm, P.H.; Rezac, M.E.; Czermak, P. Activation of subtilisin Carlsberg in hexane by lyophilization in the presence of fumed silica (2005), J. Mol. Catal. B, 34, 18-24.
[Shah 2007] Shah, S.; Gupta, M.N. Obtaining high transesterification activity for subtilisin in ionic liquids (2007), Biochim. Biophys. Acta, 1770, 94-98.
[Castillo 2008] Castillo, B.; Sola, R.J.; Ferrer, A.; Barletta, G.; Griebenow, K. Effect of PEG modification on subtilisin Carlsberg activity, enantioselectivity, and structural dynamics in 1,4-dioxane (2008), Biotechnol. Bioeng., 99, 9-17.
[Castillo 2006] Castillo, B.; Bansal, V.; Ganesan, A.; Halling, P.; Secundo, F.; Ferrer, A.; Griebenow, K.; Barletta, G. On the activity loss of hydrolases in organic solvents: II. a mechanistic study of subtilisin Carlsberg (2006), BMC Biotechnol., 6, 51.
[Srimathi 2006] Srimathi, S.; Jayaraman, G.; Narayanan, P.R. Improved thermodynamic stability of subtilisin Carlsberg by covalent modification (2006), Enzyme Microb. Technol., 39, 301-307.
[Fasoli 2006] Fasoli, E.; Castillo, B.; Santos, A.; Silva, E.; Ferrer, A.; Rosario, E.; Griebenow, K.; Secundo, F.; Barletta, G.L. Activation of subtilisin Carlsberg in organic solvents by methyl-beta -cyclodextrin: Lyoprotection versus substrate and product-complex effect (2006), J. Mol. Catal. B, 42, 20-26.
[Shaw 2007] Shaw, A.K.; Pal, S.K. Activity of Subtilisin Carlsberg in macromolecular crowding (2007), J. Photochem. Photobiol. B, Biol., 86, 199-206.
[Nakashima 2006] Nakashima, K.; Maruyama, T.; Kamiya, N.; Goto, M. Homogeneous enzymatic reactions in ionic liquids with poly(ethylene glycol)-modified subtilisin (2006), Org. Biomol. Chem., 4, 3462-3467.
[Anikina 2006] Anikina, O.M.; Semashko, T.A.; Oksenoit, E.S.; Lysogorskaya, E.N.; Filippova, I.Y. Native subtilisin Karlsberg and modified subtilisin 72 as effective catalysts of peptide bond formation in organic media (2006), Russ. J. Bioorg. Chem., 32, 116-121.
[Fasoli 2009] Fasoli, E.; Ferrer, A.; Barletta, G. Hydrogen/deuterium exchange study of subtilisin carlsberg during prolonged exposure to organic solvents (2009), Biotechnol. Bioeng., 102, 1025-1032.
[Zhou 2010] Zhou, F.; Xue, Z.; Wang, J. Antihypertensive effects of silk fibroin hydrolysate by alcalase and purification of an ACE inhibitory dipeptide (2010), J. Agric. Food Chem., 58, 6735-6740.
[Lu 2010] Lu, J.; Ren, D.F.; Xue, Y.L.; Sawano, Y.; Miyakawa, T.; Tanokura, M. Isolation of an Antihypertensive Peptide from Alcalase Digest of Spirulina platensis (2010), J. Agric. Food Chem., 58, 7166-7171.
[Cianci 2010] Cianci, M.; Tomaszewski, B.; Helliwell, J.R.; Halling, P.J. Crystallographic analysis of counterion effects on subtilisin enzymatic action in acetonitrile (2010), J. Am. Chem. Soc., 132, 2293-2300.
[Pietrusewicz 2009] Pietrusewicz, E.; Sienczyk, M.; Oleksyszyn, J. Novel diphenyl esters of peptidyl alpha-aminoalkylphosphonates as inhibitors of chymotrypsin and subtilisin (2009), J. Enzyme Inhib. Med. Chem., 24, 1229-1236.
[Bansal 2010] Bansal, V.; Delgado, Y.; Fasoli, E.; Ferrer, A.; Griebenow, K.; Secundo, F.; Barletta, G.L. Effect of prolonged exposure to organic solvents on the active site environment of subtilisin Carlsberg (2010), J. Mol. Catal. B, 64, 38-44.
[Nieto 2009] Nieto, G.; Castillo, M.; Xiong, Y.L.; Alvarez, D.; Payne, F.A.; Garrido, M.D. Antioxidant and emulsifying properties of alcalase-hydrolyzed potato proteins in meat emulsions with different fat concentrations (2009), Meat Sci., 283, 24-30.
[Falcioni 2010] Falcioni, F.; Housden, H.R.; Ling, Z.; Shimizu, S.; Walker, A.J.; Bruce, N.C. Soluble, folded and active subtilisin in a protic ionic liquid (2010), Chem. Commun. (Camb. ), 46, 749-751.
[Addae 2011] Addae, J.I.; Stone, T.W. The serine protease subtilisin suppresses epileptiform activity in rat hippocampal slices and neocortex in vivo (2011), Neuroscience, 199, 64-73.
[Fuchita 2012] Fuchita, N.; Arita, S.; Ikuta, J.; Miura, M.; Shimomura, K.; Motoshima, H.; Watanabe, K. Gly or Ala substitutions for Pro210Thr211Asn212 at the beta8-beta9 turn of subtilisin Carlsberg increase the catalytic rate and decrease thermostability (2012), Biochim. Biophys. Acta, 1824, 620-626.
[Despotovic 2013] Despotovic, D.; Vojcic, L.; Blanusa, M.; Maurer, K.H.; Zacharias, M.; Bocola, M.; Martinez, R.; Schwaneberg, U. Redirecting catalysis from proteolysis to perhydrolysis in subtilisin Carlsberg (2013), J. Biotechnol., 167, 279-286.
[Abdizadeh 2015] Abdizadeh, H.; Guven, G.; Atilgan, A.R.; Atilgan, C. Perturbation response scanning specifies key regions in subtilisin serine protease for both function and stability (2015), J. Enzyme Inhib. Med. Chem., 30, 867-873.
[Falus 2016] Falus, P.; Cerioli, L.; Bajnoczi, G.; Boros, Z.; Weiser, D.; Nagy, J.; Tessaro, D.; Servi, S.; Poppe, L. A continuous-flow cascade reactor system for subtilisin A-catalyzed dynamic kinetic resolution of N-tert-butyloxycarbonylphenylalanine ethyl thioester with benzylamine (2016), Adv. Synth. Catal., 358, 1608-1617 .
[Dorau 2018] Dorau, R.; Goerbe, T.; Svedendahl Humble, M. Improved enantioselectivity of subtilisin Carlsberg towards secondary alcohols by protein engineering (2018), ChemBioChem, 19, 338-346 .
[Kim 2017] Kim, K.; Lee, E.; Kim, C.; Park, J.; Kim, M.J. Ionic-surfactant-coated subtilisin activity, enantioselectivity, and application to dynamic kinetic resolution of secondary alcohols (2017), Org. Biomol. Chem., 15, 8836-8844 .